Rex regulon
Desulfovibrio vulgaris str. Miyazaki F, RegPrecise 3

Biological process: Energy metabolism
Effector: NADH
Regulator family: Rex
Regulator locus tag: DvMF_1390
Regulog: Rex - Desulfovibrionales
Regulator type: Transcription factor
Regulation mode: repressor
Size: 33 genes in 11 operons
Method: comparative genomics reconstruction; positions are relative to the first gene's start codon

Regulated operons:
Operon atpI1-atpI2-atpB-atpE-rex
  Sites: GTGGGGAATTTTTTCACGAA at -148 (score 4.1); CTTGTGAACGTTTGCACGAA at -76 (score 4.3)
  atpI1 (DvMF_1386): ATP synthase protein I
  atpI2 (DvMF_1387): ATP synthase protein I2
  atpB (DvMF_1388): ATP synthase A chain (EC 3.6.3.14)
  atpE (DvMF_1389): ATP synthase C chain (EC 3.6.3.14)
  rex (DvMF_1390): Redox-sensing transcriptional repressor Rex
Operon atpF1-atpF2-atpH-atpA-atpG-atpD-atpC
  Site: TTTGAGCTTAAATTCACAAC at -38 (score 4.9)
  atpF1 (DvMF_2826): ATP synthase B' chain (EC 3.6.3.14)
  atpF2 (DvMF_2827): ATP synthase F0, B subunit
  atpH (DvMF_2828): ATP synthase delta chain (EC 3.6.3.14)
  atpA (DvMF_2829): ATP synthase alpha chain (EC 3.6.3.14)
  atpG (DvMF_2830): ATP synthase gamma chain (EC 3.6.3.14)
  atpD (DvMF_2831): ATP synthase beta chain (EC 3.6.3.14)
  atpC (DvMF_2832): ATP synthase epsilon chain (EC 3.6.3.14)
Operon phsA-phsB
  Site: ATCGTGATTGTTTTCACGAA at -175 (score 4.5)
  phsA (DvMF_0320): thiosulfate reductase, putative
  phsB (DvMF_0319): thiosulfate reductase, iron-sulfur binding subunit
Operon qrcA-qrcB-qrcC-qrcD
  Site: TTCGTGAAATATTTCACCTT at -112 (score 5.1)
  qrcA (DvMF_2690): cytochrome c class III family protein
  qrcB (DvMF_2689): molybdopterin oxidoreductase, molybdopterin-binding subunit, putative
  qrcC (DvMF_2688): molybdopterin oxidoreductase, iron-sulfur cluster-binding subunit, putative
  qrcD (DvMF_2687): molybdopterin oxidoreductase, transmembrane subunit, putative
Operon ppaC
  Site: TTTGTGCTATTTGGCACAAA at -92 (score 5.3)
  ppaC (DvMF_0420): Manganese-dependent inorganic pyrophosphatase (EC 3.6.1.1)
Operon hupB
  Site: CTTGAGAAAAAAGGCGCAAA at -96 (score 4.5)
  hupB (DvMF_0500): DNA-binding protein HU-beta (hupB)
Operon hysB-hysA
  Site: TTCGTCAAATTGTGCACAGG at 21 (score 4.2)
  hysB (DvMF_0274): periplasmic [NiFeSe] hydrogenase, small subunit
  hysA (DvMF_0273): periplasmic [NiFeSe] hydrogenase, large subunit, selenocysteine-containing
Operon sat
  Site: TATGTAAAATATTTCACAAG at -164 (score 5.4)
  sat (DvMF_0074): Sulfate adenylyltransferase, dissimilatory-type (EC 2.7.7.4)
Operon apsB-apsA-qmoA-qmoB-qmoC-DvMF_2897
  Site: ATTGTTAAATCAGTCACAAG at -171 (score 5.1)
  apsB (DvMF_2892): Adenylylsulfate reductase beta-subunit (EC 1.8.99.2)
  apsA (DvMF_2893): Adenylylsulfate reductase alpha-subunit (EC 1.8.99.2)
  qmoA (DvMF_2894): quinone-interacting membrane-bound oxidoreductase complex subunit A
  qmoB (DvMF_2895): quinone-interacting membrane-bound oxidoreductase complex subunit B
  qmoC (DvMF_2896): quinone-interacting membrane-bound oxidoreductase complex subunit C
  DvMF_2897: hypothetical protein
Operon adk
  Site: CTCGTGAAAATTATTACAAG at -30 (score 5.1)
  adk (DvMF_0293): Adenylate kinase (EC 2.7.4.3)
Operon dsrA-dsrB-dsrD
  Site: TTTGTCCAAAAAATCACGAG at -151 (score 4.5)
  dsrA (DvMF_1553): Sulfite reductase alpha subunit (EC 1.8.99.1)
  dsrB (DvMF_1554): Sulfite reductase beta subunit (EC 1.8.99.1)
  dsrD (DvMF_1555): Dissimilatory sulfite reductase D
